Functional roles, each with the reactions it catalyses.

CDP-diacylglycerol--glycerol-3-phosphate 3-phosphatidyltransferase (EC 2.7.8.5)
  Glycerol-3-phosphate + CDP-1,2-didodecanoylglycerol <=> CMP + Phosphatidylglycerophosphate didodecanoyl (rxn09108)
  Glycerol-3-phosphate + CDP-1,2-ditetradecanoylglycerol <=> CMP + Phosphatidylglycerophosphate ditetradecanoyl (rxn09109)
  Glycerol-3-phosphate + CDP-1,2-ditetradec-7-enoylglycerol <=> CMP + Phosphatidylglycerophosphate ditetradec-7-enoyl (rxn09110)
  Glycerol-3-phosphate + CDP-1,2-dihexadecanoylglycerol <=> CMP + Phosphatidylglycerophosphate dihexadecanoyl (rxn09111)
  Glycerol-3-phosphate + CDP-1,2-dihexadec-9-enoylglycerol <=> CMP + Phosphatidylglycerophosphate dihexadec-9-enoyl (rxn09112)
  Glycerol-3-phosphate + CDP-1,2-dioctadecanoylglycerol <=> CMP + Phosphatidylglycerophosphate dioctadecanoyl (rxn09113)
  Glycerol-3-phosphate + CDP-1,2-dioctadec-11-enoylglycerol <=> CMP + Phosphatidylglycerophosphate dioctadec-11-enoyl (rxn09114)
  Glycerol-3-phosphate + CDP-1,2-diisoheptadecanoylglycerol <=> CMP + Diisoheptadecanoylphosphatidylglycerophosphate (rxn10259)
  Glycerol-3-phosphate + CDP-1,2-dianteisoheptadecanoylglycerol <=> CMP + Dianteisoheptadecanoylphosphatidylglycerophosphate (rxn10260)
  Glycerol-3-phosphate + CDP-1,2-diisotetradecanoylglycerol <=> CMP + Diisotetradecanoylphosphatidylglycerophosphate (rxn10261)
  Glycerol-3-phosphate + CDP-1,2-diisopentadecanoylglycerol <=> CMP + Diisopentadecanoylphosphatidylglycerophosphate (rxn10262)
  Glycerol-3-phosphate + CDP-1,2-dianteisopentadecanoylglycerol <=> CMP + Dianteisopentadecanoylphosphatidylglycerophosphate (rxn10263)
  Glycerol-3-phosphate + CDP-1,2-diisohexadecanoylglycerol <=> CMP + Diisohexadecanoylphosphatidylglycerophosphate (rxn10264)

The SEED subsystem above is CBSS-257314.1.peg.676.
Class: Clustering-based subsystems > Two related proteases